MNXR180799: phospholipid: diacylglycerol acyltransferase (16:0)

Reaction: 1-octadec-9-enoyl-sn-glycerol 3-phosphate + Triacylglycerol (18:0/18:1(9Z)/16:0) = 1,2-Diacyl-sn-glycerol (1-octadecanoyl,2-(9Z)-octadecenoyl, 18:0/18:1(9Z)) + 1-(9Z)-octadecenoyl,2-hexadecanoyl-sn-glycerol 3-phosphate
Not balanced or not checked.
Compounds:
- 1-octadec-9-enoyl-sn-glycerol 3-phosphate (MNXM145555; biggM:1odec9eg3p)
- Triacylglycerol (18:0/18:1(9Z)/16:0) (MNXM728784; seedM:cpd30575)
- 1,2-Diacyl-sn-glycerol (1-octadecanoyl,2-(9Z)-octadecenoyl, 18:0/18:1(9Z)) (MNXM145575; biggM:12dgr1801819Z)
- 1-(9Z)-octadecenoyl,2-hexadecanoyl-sn-glycerol 3-phosphate (MNXM145698; biggM:pa1819Z160)

The same reaction in each source database:
- ModelSEED rxn35040 (phospholipid: diacylglycerol acyltransferase (16:0); R_PLDAGAT1801819Z1602): 1,2-Diacyl-sn-glycerol (1-octadecanoyl,2-(9Z)-octadecenoyl, 18:0/18:1(9Z)) + 1-(9Z)-octadecenoyl,2-hexadecanoyl-sn-glycerol 3-phosphate = 1-octadec-9-enoyl-sn-glycerol 3-phosphate + Triacylglycerol (18:0/18:1(9Z)/16:0)
